Regulated operon: yfmR
Organism: Bacillus subtilis 168
Source: DBTBS 4.1

Genes
Genes Synonyms Direction Genome position Function COG ID
yfmR
+ 809557..811446 COG0488R

Operon evidence: Northern blotting
Reference: BSORF, Genbank D86418

Promoters

No Data

Terminator

Terminator sequence Absolute position Position from stop codon Free energy [kcal/mol] Downstream of
AAAAAGCGTGGCCGCAGCAGGCCGCGCTTTTTTTCACATAAT
     >>>>>>>>      <<<<<<<<
811450..811471
4..25
-18.1
yfmR
